Caption: Hypothetical scheme for bacteria-regulated intestinal stem cells and tumorigenesis. (A) Enteric bacteria and their products (e.g., the effector protein AvrA) induce ROS and inflammation, leading to the activation of the JAK-STAT, JNK, and/or Wnt pathways. These pathways act as a homeostatic compensatory mechanism to replenish apoptotic enterocytes and replace damaged tissue by stem cell proliferation and differentiation. The stem cell proliferation and differentiation are well-balanced. (B) In an intestine containing mutated cells (APC mutation, Ras mutation, or PTEN knockout), the bacteria-induced chronic inflammation and activation of Wnt and JAK-STAT pathways result in an increased number of cell stem cells. Bacterial proteins and products, such as AvrA, participate in the activation of Wnt pathway in the intestine. This uncontrolled inflammation and hypoproliferation then leads to dysplasia and eventually the development of a tumor.
Paper: Enteric Bacteria and Cancer Stem Cells. Jun Sun. Cancers (Basel). 2011 Mar;3(1):285-297. PMC3033586, F3
Pathway figure: Hypothetical scheme for bacteria-regulated intestinal stem cells and tumorigenesis
